Organism: Homo sapiens
Source: CORUM
Cell line: human embryonic kidney 293T cells
Purification: anti tag coimmunoprecipitation
Reference: PMID 18799622

Subunits (2):
- HOOK1 (hook microtubule tethering protein 1): Protein Hook homolog 1
- VPS39 (VPS39 subunit of HOPS complex): Vam6/Vps39-like protein

Complex: Hook1-Vps39 complex
FTS and Hook proteins associate with class B and class C components of the HOPS complex.
Functions: endosomal transport
